SBML model, repository COVID-19-Causal-Reasoning/CovidPathways: Orf10_Cul2_pathway_stable


Species
- Cul2 ubiquitin ligase_complex: symbol csa5; levels 0-1; hgnc RBX1; hgnc CUL2; hgnc ZYG11B; hgnc ELOB; hgnc ELOC
- Zyg11B:EloBC_complex: symbol csa2; levels 0-1; hgnc ZYG11B; hgnc ELOB; hgnc ELOC
- Cul2 ubiquitin ligase:Orf10_complex: symbol csa35; levels 0-1; hgnc ZYG11B; hgnc ELOB; hgnc ELOC; hgnc RBX1; hgnc CUL2
- Cul2 ubiquitin ligase:substrate_complex_cytosol: symbol csa4; levels 0-1; hgnc ZYG11B; hgnc ELOB; hgnc ELOC; hgnc RBX1; hgnc CUL2
- ELOB:ELOC_complex: symbol csa1; levels 0-1; hgnc ELOB; hgnc ELOC; hgnc HGNC:11619; hgnc HGNC:11617
- NAE:Pevonedistat_complex: symbol csa12; levels 0-1; CHEBI:145535; hgnc NAE1; hgnc UBA3
- Rbx1:Cul2_complex: symbol csa3; levels 0-1; hgnc RBX1; hgnc CUL2; hgnc HGNC:9928; hgnc HGNC:2552
- Cul2 ubiquitin ligase:Orf10:substrate_complex: symbol csa34; levels 0-1; hgnc ZYg11B; hgnc ELOB; hgnc ELOC; hgnc RBX1; hgnc CUL2
- Cul2 ubiquitin ligase:N8:Orf10:E2:substrate-Ub_complex: symbol csa31; levels 0-1; hgnc UBE2; hgnc ZYG11B; hgnc ELOB; hgnc ELOC; hgnc RBX1; hgnc CUL2; hgnc NEDD8
- Cul2 ubiquitin ligase:substrate_complex_cytosol: symbol csa15; levels 0-1; hgnc ZYg11B; hgnc ELOB; hgnc ELOC; hgnc RBX1; hgnc CUL2; hgnc NEDD8
- Cul2 ubiquitin ligase:N8:E2:substrate-Ub_complex: symbol csa18; levels 0-1; hgnc ZYG11B; hgnc UBE2; hgnc ELOB; hgnc ELOC; hgnc RBX1; hgnc CUL2; hgnc NEDD8
- Cul2 ubiquitin ligase:N8:E2-Ub:substrate_complex: symbol csa17; levels 0-1; hgnc ZYG11B; hgnc RBX1; hgnc ELOB; hgnc ELOC; hgnc CUL2; hgnc NEDD8; hgnc UBE2
- Cul2 ubiquitin ligase:N8:substrate-Ub_complex: symbol csa20; levels 0-1; hgnc ZYG11B; hgnc ELOB; hgnc ELOC; hgnc RBX1; hgnc CUL2; hgnc NEDD8
- Cul2 ubiquitin ligase:N8_complex: symbol csa22; levels 0-1; hgnc ZYG11B; hgnc ELOB; hgnc ELOC; hgnc RBX1; hgnc CUL2; hgnc NEDD8
- Cul2 ubiquitin ligase:N8:E2:substrate_complex: symbol csa19; levels 0-1; hgnc ZYG11B; hgnc ELOB; hgnc ELOC; hgnc RBX1; hgnc CUL2; hgnc NEDD8
- Cul2 ubiquitin ligase:N8:Orf10_complex: symbol csa29; levels 0-1; hgnc ZYG11B; hgnc ELOB; hgnc ELOC; hgnc RBX1; hgnc CUL2; hgnc NEDD8
- 26S-proteasom_complex: symbol csa25; levels 0-1; fixed; GO:0000502
- Cul2 ubiquitin ligase:N8:Orf10:substrate-Ub_complex: symbol csa30; levels 0-1; fixed; hgnc ZYG11B; hgnc ELOB; hgnc ELOC; hgnc RBX1; hgnc CUL2; hgnc NEDD8
- Cul2 ubiquitin ligase:N8:Orf10:E2-Ub:substrate_complex: symbol csa32; levels 0-1; hgnc UBE2; hgnc ZYG11B; hgnc ELOB; hgnc ELOC; hgnc RBX1; hgnc CUL2; hgnc NEDD8
- CSN5_complex: symbol csa23; levels 0-1; fixed
- Cul2 ubiquitin ligase:N8:Orf10:substrate_complex: symbol csa33; levels 0-1; hgnc ZYG11B; hgnc ELOB; hgnc ELOC; hgnc RBX1; hgnc CUL2; hgnc NEDD8
- Cul2 ubiquitin ligase:N8:Orf10:0E2:substrate_complex: symbol csa28; levels 0-1; hgnc ZYG11B; hgnc ELOB; hgnc ELOC; hgnc RBX1; hgnc CUL2; hgnc NEDD8; hgnc UBE2
- UBE2M:NEDD8_complex: symbol csa14; levels 0-1; hgnc UBE2M; hgnc NEDD8; hgnc NAE1; hgnc UBA3; hgnc HGNC:12491
- NAE_complex: symbol csa9; levels 0-1; hgnc NAE1; hgnc UBA3; hgnc HGNC:621; hgnc HGNC:12470
- ELOB_rna: symbol sa9; levels 0-1; fixed; hgnc HGNC:11619
- ELOC_rna: symbol sa10; levels 0-1; fixed; hgnc HGNC:11617
- ZYG11B_rna: symbol sa11; levels 0-1; fixed; hgnc HGNC:25820
- RBX1_rna: symbol sa12; levels 0-1; fixed; hgnc HGNC:9928
- CUL2_rna: symbol sa13; levels 0-1; fixed; hgnc HGNC:2552
- E1_rna: symbol sa14; levels 0-1; fixed; hgnc UBA
- E2_rna: symbol sa15; levels 0-1; fixed; hgnc UBE2
- DUB_rna: symbol sa16; levels 0-1; fixed; hgnc DUB
- ZYG11B: symbol sa19; levels 0-1; hgnc HGNC:25820
- E1: symbol sa22; levels 0-1; hgnc UBA
- E2: symbol sa23; levels 0-1; hgnc UBE2
- DUB: symbol sa24; levels 0-1; hgnc DUB
- E1_ubiquitinated: symbol sa41; levels 0-1; hgnc UBA
- E2_ubiquitinated: symbol sa42; levels 0-1; hgnc UBE2
- Ub_simple_molecule: symbol sa43; levels 0-1; fixed
- ATP_simple_molecule: symbol sa44; levels 0-1; fixed
- AMP_simple_molecule: symbol sa45; levels 0-1
- PPi_simple_molecule: symbol sa46; levels 0-1
- Pevonedistat_drug: symbol sa54; levels 0-1; CHEBI:145535
- Orf10: symbol sa55; levels 0-1
- ubit_traget_cytosol: symbol sa105; levels 0-1
- NEDD8: symbol sa118; levels 0-1; hgnc HGNC:7732
- ubit_traget_ubiquitinated: symbol sa162; levels 0-1
- ubit_traget_cytosol: symbol sa171; levels 0-1
- NEDD8_rna: symbol sa173; levels 0-1; fixed; hgnc HGNC:7732
- NAE1_rna: symbol sa174; levels 0-1; fixed; hgnc HGNC:621
- UBA3_rna: symbol sa175; levels 0-1; fixed; hgnc HGNC:12470
- UBE2M_rna: symbol sa255; levels 0-1; fixed; hgnc HGNC:12491
- Orf10 (+)ss sgmRNA_rna: symbol sa278; levels 0-1; fixed

Logical rules
- Cul2 ubiquitin ligase_complex: level 1 if csa4 = 1 or csa35 = 1 or csa22 = 1 and csa23 = 1 or csa2 = 1 and csa3 = 1; otherwise 0
   inputs: Cul2 ubiquitin ligase:substrate_complex_cytosol (csa4) (activates), Cul2 ubiquitin ligase:Orf10_complex (activates), Cul2 ubiquitin ligase:N8_complex (activates), CSN5_complex (activates), Zyg11B:EloBC_complex (activates), Rbx1:Cul2_complex (activates)
- Zyg11B:EloBC_complex: level 1 if csa5 = 1 or csa1 = 1 and sa19 = 1; otherwise 0
   inputs: Cul2 ubiquitin ligase_complex (activates), ELOB:ELOC_complex (activates), ZYG11B (activates)
- Cul2 ubiquitin ligase:Orf10_complex: level 1 if csa34 = 1 or csa29 = 1 and csa23 = 1 or csa5 = 1 and sa55 = 1; otherwise 0
   inputs: Cul2 ubiquitin ligase:Orf10:substrate_complex (activates), Cul2 ubiquitin ligase:N8:Orf10_complex (activates), CSN5_complex (activates), Cul2 ubiquitin ligase_complex (activates), Orf10 (activates)
   Ref: https://dx.doi.org/10.1101/2020.03.22.002386 Remark: Orf10 might also already bind toZyg11B befpr assembly of the Cul2 ubiquitine ligase
- Cul2 ubiquitin ligase:substrate_complex_cytosol (csa4): level 1 if sa105 = 1 and csa5 = 1; otherwise 0
   inputs: ubit_traget_cytosol (sa105) (activates), Cul2 ubiquitin ligase_complex (activates)
- ELOB:ELOC_complex: level 1 if csa2 = 1 or sa9 = 1 or csa1 = 1 or sa10 = 1 or csa1 = 1; otherwise 0
   inputs: Zyg11B:EloBC_complex (activates), ELOB_rna (activates), ELOB:ELOC_complex (activates), ELOC_rna (activates)
- NAE:Pevonedistat_complex: level 1 if csa9 = 1 and sa54 = 1; otherwise 0
   inputs: NAE_complex (activates), Pevonedistat_drug (activates)
   Ref: https://doi.org/10.1182/blood-2018-02-829051
- Rbx1:Cul2_complex: level 1 if csa5 = 1 or sa12 = 1 or csa3 = 1 or sa13 = 1 or csa3 = 1; otherwise 0
   inputs: Cul2 ubiquitin ligase_complex (activates), RBX1_rna (activates), Rbx1:Cul2_complex (activates), CUL2_rna (activates)
- Cul2 ubiquitin ligase:Orf10:substrate_complex: level 1 if csa35 = 1 and sa105 = 1; otherwise 0
   inputs: Cul2 ubiquitin ligase:Orf10_complex (activates), ubit_traget_cytosol (sa105) (activates)
- Cul2 ubiquitin ligase:N8:Orf10:E2:substrate-Ub_complex: level 1 if csa32 = 1; otherwise 0
   inputs: Cul2 ubiquitin ligase:N8:Orf10:E2-Ub:substrate_complex (activates)
- Cul2 ubiquitin ligase:substrate_complex_cytosol (csa15): level 1 if csa19 = 1 or csa17 = 1 or csa14 = 1 and csa4 = 1; otherwise 0
   inputs: Cul2 ubiquitin ligase:N8:E2:substrate_complex (activates), Cul2 ubiquitin ligase:N8:E2-Ub:substrate_complex (activates), UBE2M:NEDD8_complex (activates), Cul2 ubiquitin ligase:substrate_complex_cytosol (csa4) (activates)
   Ref: (1) Neddylation: https://doi.org/10.1182/blood-2018-02-829051 (2) Ordering of events (here neddylation before E2 binding): https://doi.org/10.1593/neo.06520
- Cul2 ubiquitin ligase:N8:E2:substrate-Ub_complex: level 1 if csa17 = 1; otherwise 0
   inputs: Cul2 ubiquitin ligase:N8:E2-Ub:substrate_complex (activates)
- Cul2 ubiquitin ligase:N8:E2-Ub:substrate_complex: level 1 if csa15 = 1 and sa42 = 1; otherwise 0
   inputs: Cul2 ubiquitin ligase:substrate_complex_cytosol (csa15) (activates), E2_ubiquitinated (activates)
- Cul2 ubiquitin ligase:N8:substrate-Ub_complex: level 1 if csa18 = 1; otherwise 0
   inputs: Cul2 ubiquitin ligase:N8:E2:substrate-Ub_complex (activates)
- Cul2 ubiquitin ligase:N8_complex: level 1 if csa20 = 1; otherwise 0
   inputs: Cul2 ubiquitin ligase:N8:substrate-Ub_complex (activates)
- Cul2 ubiquitin ligase:N8:E2:substrate_complex: level 1 if csa15 = 1 and sa23 = 1; otherwise 0
   inputs: Cul2 ubiquitin ligase:substrate_complex_cytosol (csa15) (activates), E2 (activates)
- Cul2 ubiquitin ligase:N8:Orf10_complex: level 1 if csa30 = 1; otherwise 0
   inputs: Cul2 ubiquitin ligase:N8:Orf10:substrate-Ub_complex (activates)
- Cul2 ubiquitin ligase:N8:Orf10:E2-Ub:substrate_complex: level 1 if csa33 = 1 and sa42 = 1; otherwise 0
   inputs: Cul2 ubiquitin ligase:N8:Orf10:substrate_complex (activates), E2_ubiquitinated (activates)
- Cul2 ubiquitin ligase:N8:Orf10:substrate_complex: level 1 if csa28 = 1 or csa32 = 1 or csa34 = 1 and csa14 = 1; otherwise 0
   inputs: Cul2 ubiquitin ligase:N8:Orf10:0E2:substrate_complex (activates), Cul2 ubiquitin ligase:N8:Orf10:E2-Ub:substrate_complex (activates), Cul2 ubiquitin ligase:Orf10:substrate_complex (activates), UBE2M:NEDD8_complex (activates)
- Cul2 ubiquitin ligase:N8:Orf10:0E2:substrate_complex: level 1 if csa33 = 1 and sa23 = 1; otherwise 0
   inputs: Cul2 ubiquitin ligase:N8:Orf10:substrate_complex (activates), E2 (activates)
- UBE2M:NEDD8_complex: level 1 if sa118 = 1 and csa9 = 1 or sa255 = 1 or csa14 = 1 and csa4 = 1 or csa34 = 1 and csa14 = 1; otherwise 0
   inputs: NEDD8 (activates), NAE_complex (activates), UBE2M_rna (activates), UBE2M:NEDD8_complex (activates), Cul2 ubiquitin ligase:substrate_complex_cytosol (csa4) (activates), Cul2 ubiquitin ligase:Orf10:substrate_complex (activates)
   Ref: https://doi.org/10.1182/blood-2018-02-829051 Ref: https://doi.org/10.1182/blood-2018-02-829051 Ref: (1) Neddylation: https://doi.org/10.1182/blood-2018-02-829051 (2) Ordering of events (here neddylation before E2 binding): https://doi.org/10.1593/neo.06520
- NAE_complex: level 1 if csa12 = 1 or sa174 = 1 or csa9 = 1 or sa175 = 1 or csa9 = 1; otherwise 0
   inputs: NAE:Pevonedistat_complex (activates), NAE1_rna (activates), NAE_complex (activates), UBA3_rna (activates)
   Ref: https://doi.org/10.1182/blood-2018-02-829051
- ZYG11B: level 1 if sa11 = 1 or csa2 = 1; otherwise 0
   inputs: ZYG11B_rna (activates), Zyg11B:EloBC_complex (activates)
- E1: level 1 if sa23 = 1 and sa41 = 1 or sa14 = 1; otherwise 0
   inputs: E2 (activates), E1_ubiquitinated (activates), E1_rna (activates)
- E2: level 1 if sa15 = 1 or csa18 = 1 or csa19 = 1 or csa28 = 1; otherwise 0
   inputs: E2_rna (activates), Cul2 ubiquitin ligase:N8:E2:substrate-Ub_complex (activates), Cul2 ubiquitin ligase:N8:E2:substrate_complex (activates), Cul2 ubiquitin ligase:N8:Orf10:0E2:substrate_complex (activates)
- DUB: level 1 if sa16 = 1; otherwise 0
   inputs: DUB_rna (activates)
- E1_ubiquitinated: level 1 if sa22 = 1 and sa43 = 1 and sa44 = 1; otherwise 0
   inputs: E1 (activates), Ub_simple_molecule (activates), ATP_simple_molecule (activates)
- E2_ubiquitinated: level 1 if sa23 = 1 and sa41 = 1 or csa17 = 1 or csa32 = 1; otherwise 0
   inputs: E2 (activates), E1_ubiquitinated (activates), Cul2 ubiquitin ligase:N8:E2-Ub:substrate_complex (activates), Cul2 ubiquitin ligase:N8:Orf10:E2-Ub:substrate_complex (activates)
- AMP_simple_molecule: level 1 if sa22 = 1 and sa43 = 1 and sa44 = 1; otherwise 0
   inputs: E1 (activates), Ub_simple_molecule (activates), ATP_simple_molecule (activates)
- PPi_simple_molecule: level 1 if sa22 = 1 and sa43 = 1 and sa44 = 1; otherwise 0
   inputs: E1 (activates), Ub_simple_molecule (activates), ATP_simple_molecule (activates)
- Pevonedistat_drug: level 1 if csa12 = 1; otherwise 0
   inputs: NAE:Pevonedistat_complex (activates)
   Ref: https://doi.org/10.1182/blood-2018-02-829051
- Orf10: level 1 if sa278 = 1 or csa35 = 1; otherwise 0
   inputs: Orf10 (+)ss sgmRNA_rna (activates), Cul2 ubiquitin ligase:Orf10_complex (activates)
- ubit_traget_cytosol (sa105): level 1 if csa4 = 1 or csa34 = 1; otherwise 0
   inputs: Cul2 ubiquitin ligase:substrate_complex_cytosol (csa4) (activates), Cul2 ubiquitin ligase:Orf10:substrate_complex (activates)
- NEDD8: level 1 if sa173 = 1; otherwise 0
   inputs: NEDD8_rna (activates)
- ubit_traget_ubiquitinated: level 1 if csa20 = 1 or csa30 = 1; otherwise 0
   inputs: Cul2 ubiquitin ligase:N8:substrate-Ub_complex (activates), Cul2 ubiquitin ligase:N8:Orf10:substrate-Ub_complex (activates)
- ubit_traget_cytosol (sa171): level 1 if sa162 = 1 and sa24 = 1; otherwise 0
   inputs: ubit_traget_ubiquitinated (activates), DUB (activates)